Organism: Saccharomyces cerevisiae S288C
EC: 6.4.1.1
Location: Cytoplasm
General function: Involved in catalytic activity
Specific function: Pyruvate carboxylase catalyzes a 2-step reaction, involving the ATP-dependent carboxylation of the covalently attached biotin in the first step and the transfer of the carboxyl group to pyruvate in the second

Pathways:
Pyruvate metabolism (PW002447); Citrate cycle (TCA cycle) (ec00020); Pyruvate metabolism (ec00620)

Reactions:
Adenosine triphosphate + Pyruvic acid + Hydrogen carbonate <=> ADP + phosphate + Oxalacetic acid
Pyruvic acid + Carbonic acid + Adenosine triphosphate => phosphate + hydron + Oxalacetic acid + ADP

Metabolites:
Adenosine triphosphate; Pyruvic acid; Oxalacetic acid; Carbonic acid; hydron; phosphate; ADP; Hydrogen carbonate

Gene Ontology:
Component: cell part; intracellular part; cytoplasm
Function: catalytic activity; ligase activity; binding; ligase activity, forming carbon-carbon bonds; pyruvate carboxylase activity; nucleoside binding; purine nucleoside binding; adenyl nucleotide binding; adenyl ribonucleotide binding; ATP binding; vitamin binding; biotin binding
Process: small molecule metabolic process; alcohol metabolic process; monosaccharide metabolic process; metabolic process; hexose metabolic process; glucose metabolic process; gluconeogenesis

References:
PMID 3042770, PMID 9234674, PMID 9169869, PMID 3036126, PMID 14562106

Protein: Pyruvate carboxylase 1 (PYC1, YGL062W, UniProt P11154); also called Pyruvic carboxylase 1, PCB 1